MYOCD
Type: protein
Organism: Homo sapiens
Identifier: Q8IZQ8
Protein name: Myocardin

Curated causal relations that act on it:
TGFB1 (Transforming growth factor beta-1 proprotein) increases the expression of MYOCD by transcriptional regulation (indirect).
  Evidence (PMID 21673106; Homo sapiens, muscle, smooth muscle): These results indicate that (i) tgf- and klf4 regulate myocd transcription positively and negatively, respectively. When __90% of smad4 was down-regulated myocd mrna induction by tgf- was abolished, suggesting that smad4 plays a critical role in transcriptional activation of the myocd gene

KLF4 (Krueppel-like factor 4) down-regulates MYOCD (indirect).
  Evidence (PMID 21673106; Homo sapiens, muscle, smooth muscle): Finally, we demonstrate that the basal expression of both myocd and mrtf-a is negatively regulated by klf4. . The mechanism of inhibition of myocd or mrtf-a by klf4 is currently unclear and warrants future study.

GSK3B (Glycogen synthase kinase-3 beta) down-regulates the activity of MYOCD by phosphorylation at Ser463 (PPISPASsDLSVAGS), Ser638 (PQCSPQHsPLGAVKS), Ser451 (NGFYHFGsTSSSPPI), Ser634 (TFLSPQCsPQHSPLG), Ser626 (DQTNVLSsTFLSPQC), Ser455 (HFGSTSSsPPISPAS), Ser459 (TSSSPPIsPASSDLS), Ser630 (VLSSTFLsPQCSPQH).
  Evidence (PMID 16141410; Homo sapiens, HEK-293 cell): In vitro and in vivo (HEK 293 cells) kinase assays with synthetic peptides and full-length myocardin demonstrated that myocardin was a primed GSK3beta substrate, with serines 455 to 467 and 624 to 636 being the major GSK3beta phosphorylation sites. GSK3β phosphorylation at the sites identified inhibits myocardin intrinsic transcriptional activity

PRKCA (Protein kinase C alpha type) down-regulates the activity of MYOCD by phosphorylation.
  Evidence (PMID 26206583; Homo sapiens): PKCalpha directly promoted the basal phosphorylation of endogenous myocardin at serine and threonine residues.